A KEGG ortholog group

Reactions catalysed
- D-Arabinonate <=> 2-Dehydro-3-deoxy-D-xylonate + H2O (R03032)

Pathways
- Ascorbate and aldarate metabolism (map00053)
- Metabolic pathways (map01100)

Functional classification
- Enzymes > 4. Lyases > 4.2  Carbon-oxygen lyases > 4.2.1  Hydro-lyases > 4.2.1.5  arabinonate dehydratase

Name of this ortholog: D-arabinonate dehydratase
KEGG ortholog K01683
Symbol: araD
EC: 4.2.1.5

Cross-references
- COG: COG4948
- GO: 0047675

References
- Brouns SJ et al. Identification of the missing links in prokaryotic pentose oxidation pathways: evidence for enzyme recruitment. J Biol Chem 281:27378-88 (2006) doi:10.1074/jbc.M605549200
